staphylopine:NADP+ oxidoreductase [(2S)-2-amino-4-{[(1R)-1-carboxy-2-(1H-imidazol-4-yl)ethyl]amino}butanoate]-forming
KEGG reaction R12237

[Equation]
Staphylopine + NADP+ + H2O <=> (2S)-2-Amino-4-{[(1R)-1-carboxy-2-(1H-imidazol-4-yl)ethyl]amino}butanoate + Pyruvate + NADPH + H+

[Compounds]
- H2O (C00001, H2O)
- NADPH (C00005, C21H30N7O17P3)
- NADP+ (C00006, C21H29N7O17P3)
- Pyruvate (C00022, C3H4O3)
- H+ (C00080, H)
- Staphylopine (C22024, C13H20N4O6)
- (2S)-2-Amino-4-{[(1R)-1-carboxy-2-(1H-imidazol-4-yl)ethyl]amino}butanoate (C22025, C10H16N4O4)

[Substrate-product pairs]
- Staphylopine / (2S)-2-Amino-4-{[(1R)-1-carboxy-2-(1H-imidazol-4-yl)ethyl]amino}butanoate (RC00283)

[Pathways]
- D-Amino acid metabolism (map00470)
- Metabolic pathways (map01100)

[Modules]
- Staphylopine biosynthesis, L-histidine => staphylopine (M00949)

[Enzymes]
- staphylopine dehydrogenase (EC 1.5.1.52)

[Orthologs]
- staphylopine/pseudopaline/yersinopine dehydrogenase (cntM, K23122)
